mTOR signaling pathway plays a vital role in modulating the pathogenic infection.Figure depicting how the IRFs worked as the transcriptional mediators post-PEDV infection, and the corresponding responsive gene expression
Genome-wide analysis of differentially expressed genes and the modulation of PEDV infection in Vero E6 cells. Hewei Zhang, et al. Microb Pathog. 2018 Apr;117:247-254. PMC7125602, F4

mTOR signaling pathway plays a vital role in modulating the pathogenic infection.Figure depicting how the IRFs worked as the transcriptional mediators post-PEDV infection, and the corresponding responsive gene expression. Some ILs, for example IL11, a multi-potent cytokine which can induce the signaling pathways Jak/STAT and PI3K/Akt and regulate the mTOR signaling pathway.
